# paspaline,NADPH:oxygen oxidoreductase
KEGG reaction R10371

Equation
Paspaline + 2 NADPH + 2 H+ + 2 Oxygen <=> Paspaline B + 2 NADP+ + 3 H2O

Compounds
  H2O (C00001, H2O)
  NADPH (C00005, C21H30N7O17P3)
  NADP+ (C00006, C21H29N7O17P3)
  Oxygen (C00007, O2)
  H+ (C00080, H)
  Paspaline (C20530, C28H39NO2)
  Paspaline B (C20587, C28H37NO3)

Substrate-product pairs
  NADPH / NADP+ (RC00001)
  Paspaline / Paspaline B (RC03242)

Pathways
  Indole diterpene alkaloid biosynthesis (map00403)
  Biosynthesis of secondary metabolites (map01110)

Enzymes
  (EC 1.14.13.-)

Orthologs
  cytochrome P450 monooxygenase (PAXP, ATMP, K18388)
  cytochrome P450 monooxygenase (LTMP, TERP, K18392)

Comment
  two-step reaction
